Pathway figure: Crosstalk of signaling pathways in breast cancer and the potential clinical therapeutic targets
Paper: Estrogen receptor-positive breast cancer molecular signatures and therapeutic potentials (Review). MEI HONG ZHANG, et al. Biomed Rep. 2014 Jan;2(1):41-52. PMC3916982, F2
Possible Homo sapiens genes, matched automatically to the figure's text: EGFR, C2, NF1, PTEN, RHEB, MDM2, BAD, BCL2, EIF4E

Caption: Crosstalk of signaling pathways in breast cancer and the potential clinical therapeutic targets. The receptors of extracellular small molecules shown here include: epidermal growth factor (EGF), transforming growth factor (TGF)-β, vascular endothelial growth factor (VEGF), fibroblast growth factor (FGF), insulin-like growth factor (IGF)-1, insulin and estrogen, which activate their corresponding receptors and further transduce the signals mainly through the phosphatidylinositol-3-kinase (PI3K)/AKT pathway or the Ras/MEK pathway. A number of PI3K/AKT and Ras/MEK signaling pathway inhibitors have been developed, some of which may be used in combination (details also summarized in ). Pg, progesterone; ER, estrogen receptor; PR, progesterone receptor; ERK, extracellular signal-regulated kinase; RSK, ribosomal S6 kinase; IP, inositol phosphate; PKC, protein kinase C; PTEN, phosphatase and tensin homolog; PDK, phosphoinositide-dependent kinase; mTOR, mammalian target of rapamycin; MAPK, mitogen-activated protein kinase.
